A human signalling or metabolic network element (an asterisk marks a variant)

Definition:
(EPM2A+NHLRC1) -> (BECN1,PIK3C3,PIK3R4,ATG14,UVRAG)

Steps:
1. (EPM2A+NHLRC1) activates (BECN1,PIK3C3,PIK3R4,ATG14,UVRAG).

Genes:
* EPM2A; EPM2A glucan phosphatase, laforin (GeneID 7957)
* NHLRC1; NHL repeat containing E3 ubiquitin protein ligase 1 (GeneID 378884)
* BECN1; beclin 1 (GeneID 8678)
* PIK3C3; phosphatidylinositol 3-kinase catalytic subunit type 3 (GeneID 5289)
* PIK3R4; phosphoinositide-3-kinase regulatory subunit 4 (GeneID 30849)
* ATG14; autophagy related 14 (GeneID 22863)
* UVRAG; UV radiation resistance associated (GeneID 7405)

This network is Autophagy-vesicle nucleation/elongation/maturation, E3 ubiquitin-ligase Malin.
KEGG network element N01719, Homo sapiens
Type: Reference

Network maps:
* Autophagy (nt06532)

References:
* Kumarasinghe L et al. TRIM32 and Malin in Neurological and Neuromuscular Rare Diseases. Cells 10:cells10040820 (2021) doi:10.3390/cells10040820
* Sanchez-Martin P et al. Regulation of the autophagic PI3KC3 complex by laforin/malin E3-ubiquitin ligase, two proteins involved in Lafora disease. Biochim Biophys Acta Mol Cell Res 1867:118613 (2020) doi:10.1016/j.bbamcr.2019.118613
